Pathway figure: A role for PLD in bypass of the essential Sec14p requirement for yeast Golgi membrane secretory function
Paper: Phospholipase D activity is required for suppression of yeast phosphatidylinositol transfer protein defects. Zhigang Xie, et al. Proc Natl Acad Sci U S A. 1998 Oct 13;95(21):12346-12351. PMC22834, F1
Text mining of the figure suggests these Homo sapiens genes: PLD4, REG3A, PLD1, CTSC, PLD2, PLD5, CPT2, PLD6, PLD3

Caption: A role for PLD in bypass of the essential Sec14p requirement for yeast Golgi membrane secretory function. The gene products identified by ‘bypass Sec14p’ mutations are highlighted (black boxes), and their known (or inferred) physiological functions are indicated. CKIase (choline kinase; CKI1 gene product), CCTase (cholinephosphate cytidylyltransferase; PCT1 gene product), and CPTase (cholinephosphotransferase; CPT1 gene product) represent structural genes of the CDP-choline pathway for PtdCho biosynthesis. Loss-of-function mutations in each of these genes effect genetically recessive ‘bypass Sec14p’ phenotypes (). Likewise, loss-of-function for SacIp (SAC1 gene product) or Kes1p (KES1 gene product) represent recessive ‘bypass Sec14p’ mutations (, , ). Genetically dominant ‘bypass Sec14p’ mutations define the BSD1 and BSD2 genes (encode Bsd1p and Bsd2p, respectively). While kes1 and BSD1 mutations are suggested to act downstream of the DAG requirement for Golgi function (, ) and perhaps act to reduce the DAG requirement for Golgi secretory function, the remaining suppressors are proposed to act via Sec14p-independent maintenance of a Golgi DAG pool that is critical for Golgi-derived secretory vesicle biogenesis. DAG maintenance is promoted by decreased consumption via PtdCho biosynthesis (cki1, pct1, and cpt1) or by increased production via accelerated inositol phospholipid metabolism (sac1 and BSD2). These effects are proposed to fulfill the respective functions of PtdCho- and PtdIns-bound Sec14p (Sec14p∼PC and Sec14p∼PI) (, , ). None of these ‘bypass Sec14p’ modes is sufficient for Sec14p-independent Golgi secretory function in the absence of PLD. We propose that PLD may make sufficient PtdOH available to PAPs to provide the additional metabolic DAG input to support the ‘bypass Sec14p’ condition. Cho, choline; Cho∼P, choline-phosphate; CDP-choline, CDP-Cho.
